Possible regulators of gene regulation during commitment and gametocytogenesis

Organism: Plasmodium falciparum 3D7
Source: Malaria Parasite Metabolic Pathways (MPMP)

Category: Genetic Information Processing > Gametocytogenesis

Proteins in the map:
- PF3D7_0624600: iswi chromatin-remodeling complex atpase
- PF3D7_0801900
- PF3D7_0935400: gametocyte development protein 1
- PF3D7_1008000: histone deacetylase 2
- PF3D7_1104200: chromatin remodeling protein
- PF3D7_1472200: histone deacetylase, putative
- PF3D7_0604100
- PF3D7_0613800
- PF3D7_1139300: ap2 domain transcription factor ap2-g5, putative
- PF3D7_1143100
- PF3D7_1222400: AP2 domain transcription factor
- PF3D7_1222600: AP2 domain transcription factor AP-G
- PF3D7_1317200
- PF3D7_1408200: AP2 domain transcription factor AP2-G2
- PF3D7_1429200: AP2 domain transcription factor AP2-O3, putative
- PF3D7_1466400
- PF3D7_1466200: homeodomain-like protein HDP1
- PF3D7_0417100: mRNA-binding protein PUF2
- PF3D7_0518700
- PF3D7_1347500: DNA/RNA-binding protein Alba 4
- PF3D7_1220900
